Organism: Homo sapiens
Type: enzyme
EC: 3.5.1.-, 3.5.1.23
Location: Cell membrane; Single-pass type II membrane protein
General function: Involved in ceramidase activity
Specific function: Hydrolyzes the sphingolipid ceramide into sphingosine and free fatty acid at an optimal pH of 6.5-8.5. Acts as a key regulator of sphingolipid signaling metabolites by generating sphingosine at the cell surface. Acts as a repressor of apoptosis both by reducing C16-ceramide, thereby preventing ceramide-induced apoptosis, and generating sphingosine, a precursor of the antiapoptotic factor sphingosine 1-phosphate. Probably involved in the digestion of dietary sphingolipids in intestine by acting as a key enzyme for the catabolism of dietary sphingolipids and regulating the levels of bioactive sphingolipid metabolites in the intestinal tract.

## Reactions
N-acylsphingosine + Water = a carboxylate + Sphingosine (experimental data)

## Associated metabolites
Cer(d18:1/18:0); Cer(d18:1/12:0); Cer(d18:1/24:0); Cer(d18:1/16:0); Cer(d18:1/22:0); Cer(d18:1/25:0); Cer(d18:1/20:0); Cer(d18:1/26:0); Cer(d18:1/18:1(9Z)); Sphingosine; Cer(d18:1/24:1(15Z)); Cer(d18:1/23:0); Dihydroceramide; Cer(t18:0/16:0); Cer(d18:0/12:0); Cer(d18:0/14:0); Cer(d18:0/16:0); Cer(d18:0/18:0); Cer(d18:0/18:1(11Z)); Cer(d18:0/18:1(9Z)); Cer(d18:0/20:0); Cer(d18:0/22:0); Cer(d18:0/22:1(13Z)); Cer(d18:0/23:0); Cer(d18:0/24:0); Cer(d18:0/24:1(15Z)); Cer(d18:0/25:0); Cer(d18:0/26:0); Cer(d18:0/26:1(17Z)); Cer(d18:1/14:0); Cer(d18:1/18:1(11Z)); Cer(d18:1/22:1(13Z)); Tridecanoic acid; Myristic acid; Palmitic acid; Heptadecanoyl CoA; Stearic acid; Arachidonic acid; Arachidic acid; 3-O-Sulfogalactosylceramide (d18:1/24:0); Galabiosylceramide (d18:1/9Z-18:1); Galabiosylceramide (d18:1/16:0); Galabiosylceramide (d18:1/18:0); Galabiosylceramide (d18:1/20:0); Galabiosylceramide (d18:1/22:0); Galabiosylceramide (d18:1/24:1(15Z)); Galabiosylceramide (d18:1/26:1(17Z)); Galabiosylceramide (d18:1/26:0); Galabiosylceramide (d18:1/24:0); Galabiosylceramide (d18:1/25:0); LacCer(d18:1/12:0); LacCer(d18:1/24:1(15Z)); LacCer(d18:1/26:1(17Z)); LacCer(d18:1/26:0); LacCer(d18:1/25:0); Trihexosylceramide (d18:1/12:0); Trihexosylceramide (d18:1/9Z-18:1); Trihexosylceramide (d18:1/16:0); Trihexosylceramide (d18:1/18:0); Trihexosylceramide (d18:1/20:0); Trihexosylceramide (d18:1/22:0); Trihexosylceramide (d18:1/24:1(15Z)); Trihexosylceramide (d18:1/26:1(17Z)); Trihexosylceramide (d18:1/24:0); Trihexosylceramide (d18:1/25:0); Tetrahexosylceramide (d18:1/12:0); Tetrahexosylceramide (d18:1/9Z-18:1); Tetrahexosylceramide (d18:1/16:0); Tetrahexosylceramide (d18:1/18:0); Tetrahexosylceramide (d18:1/20:0); Tetrahexosylceramide (d18:1/22:0); Tetrahexosylceramide (d18:1/24:1(15Z)); Tetrahexosylceramide (d18:1/26:1(17Z)); Tetrahexosylceramide (d18:1/26:0); Tetrahexosylceramide (d18:1/24:0); Tetrahexosylceramide (d18:1/25:0); GlcCer(d18:1/12:0); GlcCer(d18:1/9Z-18:1); GlcCer(d18:1/16:0); GlcCer(d18:1/18:0); GlcCer(d18:1/20:0); GlcCer(d18:1/22:0); GlcCer(d18:1/24:1(15Z)); GlcCer(d18:1/26:1(17Z)); GlcCer(d18:1/26:0); GlcCer(d18:1/24:0); GlcCer(d18:1/25:0); LacCer(d18:1/16:0); Galactosylceramide (d18:1/16:0); Galactosylceramide (d18:1/18:0); Galactosylceramide (d18:1/20:0); Galactosylceramide (d18:1/22:0); Galactosylceramide (d18:1/24:1(15Z)); Galactosylceramide (d18:1/26:1(17Z)); Galactosylceramide (d18:1/18:1(9Z)); LacCer(d18:1/18:0); Lactosyceramide (d18:1/18:1(9Z)); LacCer(d18:1/22:0); LacCer(d18:1/24:0); Inositol-P-ceramide; Mannosyl-diinositol-phosphorylceramide; Mannosyl-inositol-phosphorylceramide; 3-O-Sulfogalactosylceramide (d18:1/12:0); 3-O-Sulfogalactosylceramide (d18:1/14:0); 3-O-Sulfogalactosylceramide (d18:1/16:0); 3-O-Sulfogalactosylceramide (d18:1/18:0); 3-O-Sulfogalactosylceramide (d18:1/20:0); 3-O-Sulfogalactosylceramide (d18:1/22:0); 3-O-Sulfogalactosylceramide (d18:1/18:1(9Z)); 3-O-Sulfogalactosylceramide (d18:1/24:1(15Z)); 3-O-Sulfogalactosylceramide (d18:1/26:1(17Z)); Galactosylceramide (d18:1/12:0); Galactosylceramide (d18:1/14:0); Heptadecanoic acid; Pentadecanoic acid; Oleoylethanolamide (PMID 12560208); Water

## Gene Ontology
Biological process: phospholipid metabolic process; small molecule metabolic process; ceramide metabolic process; glycosphingolipid metabolic process; signal transduction; apoptotic process
Cellular component: plasma membrane; integral to membrane; mitochondrion
Molecular function: ceramidase activity

## References
PMID 15489334, PMID 15164054, PMID 14557071, PMID 15946935, PMID 10781606, PMID 15845354, PMID 16061940, PMID 16229686, PMID 17334805

Protein: Neutral ceramidase (gene ASAH2, UniProt Q9NR71, HMDBP09165, locus 10q11.23); also called Acylsphingosine deacylase 2, BCDase, LCDase, N-CDase, N-acylsphingosine amidohydrolase 2, NCDase, Neutral ceramidase soluble form, Non-lysosomal ceramidase, hCD